A compound

## Properties
- Formula: C7H11NO2
- Exact mass: 141.079
- Mol weight: 141.1677

Name of this compound: Ethosuximide
KEGG compound C07505

## Comment
- Same as: D00539

## Cross-references
- CAS: 77-67-8
- PubChem: 9708
- ChEBI: 4887
- NIKKAJI: J1.477J
